Curated model of A. baumannii ATCC 19606 (BioModels MODEL2406250008): Linoleic acid metabolism; rn01100 Metabolic pathways
Organism: Acinetobacter baumannii ATCC 19606 = CIP 70.34 = JCM 6841
1 reaction and 1 gene.

1. phosphatidylcholine 2-acylhydrolase, EC 3.1.1.4
   H2O + Phosphatidylcholine <=> Linoleate + 1-Acyl-sn-glycero-3-phosphocholine  (cytoplasm)
   Genes: PROKKA_02383